Glycine, serine and threonine metabolism in an organism that the file does not name
Subsystem of Published model iRS605_fixed, a genome-scale metabolic model of an organism that the file does not name. It holds 1 reaction.
The model file names no subsystems; reactions are grouped by the subsystem or pathway that their identifiers have in BiGG, VMH, KEGG or MetaCyc, so a group may be only a fragment of its pathway.

- Glycine + H+ + Lipoylprotein => S-Aminomethyldihydrolipoylprotein + CO2 in the cytosol. glycine-cleavage complex (EC 1.4.4.2), no gene assigned.